Category: SLURP
Organism: Homo sapiens
Source: CellChatDB complex, pathway

Members (18):
1. CHRNA1, CHRNA10, CHRNA2, CHRNA3, CHRNA4, CHRNA5, CHRNA6, CHRNA7, CHRNA9, CHRNB1, CHRNB2, CHRNB3, CHRNB4, CHRND, CHRNE, CHRNG, SLURP1, SLURP2